# RAP1GDS1
Type: protein
Organism: Homo sapiens
Identifier: P52306
Protein name: Rap1 GTPase-GDP dissociation stimulator 1

Targets:
- RAP1GDS1 up-regulates CDC42 by binding. PMID 21242305
- RAP1GDS1 up-regulates KRAS by binding. PMID 21242305
- RAP1GDS1 up-regulates RAC1 by binding. PMID 21242305
- RAP1GDS1 up-regulates RAC2 by binding. PMID 21242305
- RAP1GDS1 up-regulates RAP1A by binding. PMID 21242305
- RAP1GDS1 up-regulates RAP1B by binding. PMID 21242305
- RAP1GDS1 up-regulates RHOA by binding. PMID 21242305
- RAP1GDS1 up-regulates RHOB by binding. PMID 21242305
- RAP1GDS1 up-regulates RHOC by binding. PMID 21242305